# NHERF2 (NHERF family PDZ scaffold protein 2)

Organism: Homo sapiens
Source: PhosphoSitePlus regulatory sites

Modified sites with a known effect (2):
- S303 phosphorylation: QESGLHLsPTAAEAK | domain EBP50_C | function: molecular association, regulation; intracellular localization | process: signaling pathway regulation | protein binding: Ezrin (disrupted) | PMID 26251448; 26310448
- T305 phosphorylation: SGLHLSPtAAEAKEK | domain EBP50_C | function: molecular association, regulation | process: signaling pathway regulation | protein binding: Ezrin (disrupted) | PMID 26251448

Protein type: Adaptor/scaffold
UniProt: Q15599
